One subsystem of iCstrKCNa01FB23 (BioModels MODEL2304270005), a genome-scale metabolic model of Corynebacterium striatum: 3 reactions and 2 genes.

reaction | equation | compartment | EC | gene rule | PMID
3-hydroxyacyl-CoA dehydratase (3-hydroxyoctadecanoyl-CoA) | (S)-3-Hydroxyoctadecanoyl-CoA ⇌ H2O + Trans-Octadec-2-enoyl-CoA | cytosol | 4.2.1.134 | WP_049146705 | -
Fatty-acid-CoA thioesterase (hexadecanoate) | H2O + Palmitoyl-CoA (n-C16:0CoA) → CoA + H+ + Hexadecanoate (n-C16:0) | cytosol | 3.1.2.22 | WP_086890758 | -
Fatty-acid-CoA thioesterase (octadecanoate) | H2O + Stearoyl-CoA (n-C18:0CoA) → CoA + H+ + Octadecanoate (n-C18:0) | cytosol | 3.1.2.2 | - | -

Genes: WP_049146705, WP_086890758

Subsystem: Biosynthesis of unsaturated fatty acids